# Plin1, perilipin 1 (Mus musculus)

Lipid-related gene in the LIPID MAPS Proteome Database (LMP002355). Gene ID 103968. UniProt Q8CGN5.

Synonyms: 6030432J05Rik; Peri; Plin
Alternate names: perilipin-1; perilipin A; perilipin B; lipid droplet-associated protein
Map Location: 7 D3 7
Function: Modulator of adipocyte lipid metabolism. Coats lipid storage droplets to protect them from breakdown by hormone- sensitive lipase (HSL). Its absence may result in leanness (By similarity). Plays a role in unilocular lipid droplet formation by activating CIDEC. Their interaction promotes lipid droplet enlargement and directional net neutral lipid transfer. May modulate lipolysis and triglyceride levels. {ECO:0000250, ECO:0000269 PubMed:23481402}.
Ptm: Major cAMP-dependent protein kinase-substrate in adipocytes, also dephosphorylated by PP1. When phosphorylated, may be maximally sensitive to HSL and when unphosphorylated, may play a role in the inhibition of lipolysis, by acting as a barrier in lipid droplet (By similarity). {ECO:0000250}.
Similarity: Belongs to the perilipin family. {ECO:0000305}.
Subcellular Location: Endoplasmic reticulum {ECO:0000250}. Lipid droplet {ECO:0000269 PubMed:23481402}. Note=Lipid droplet surface- associated.
Subunit: Interacts with ABHD5. Interacts with CIDEC. {ECO:0000269 PubMed:15292255, ECO:0000269 PubMed:23481402}.
KEGG pathways: PPAR signaling pathway
Reactome pathways: Hormone-sensitive lipase (HSL)-mediated triacylglycerol hydrolysis
GO process: lipid catabolic process (IMP)
GO component: cytosol (IDA); endoplasmic reticulum (IEA); lipid particle (IDA)
Domains: Perilipin